EC 3.1.2.20: acyl-CoA hydrolase (BRENDA) (part 1 of 7)
BRENDA pathways: 3-phenylpropionate degradation; acetate fermentation; acetyl CoA biosynthesis; arachidonate biosynthesis; lipid metabolism
KEGG pathways: Benzoate degradation; Biosynthesis of secondary metabolites; Biosynthesis of unsaturated fatty acids; Fatty acid biosynthesis; Fatty acid elongation; Microbial metabolism in diverse environments; Primary bile acid biosynthesis; Propanoate metabolism; Pyruvate metabolism; Ubiquinone and other terpenoid-quinone biosynthesis; Valine, leucine and isoleucine degradation; alpha-Linolenic acid metabolism
MetaCyc pathways: (R)- and (S)-3-hydroxybutanoate biosynthesis (engineered); 2-oxobutanoate degradation II; 4-chlorobenzoate degradation; 4-hydroxybenzoate biosynthesis III (plants); L-leucine degradation V (oxidative Stickland reaction); L-valine degradation III (oxidative Stickland reaction); acyl-CoA hydrolysis; bacterial bioluminescence; benzoate biosynthesis I (CoA-dependent, beta-oxidative); cutin biosynthesis; firefly bioluminescence; gamma-butyrobetaine degradation I; jasmonic acid biosynthesis; monoacylglycerol metabolism (yeast); oleate biosynthesis I (plants); oleate biosynthesis II (animals and fungi); palmitoleate biosynthesis IV (fungi and animals); salicylate biosynthesis III; sporopollenin precursors biosynthesis; stearate biosynthesis I (animals); stearate biosynthesis III (fungi); suberin monomers biosynthesis; vernolate biosynthesis III

Protein in Rattus norvegicus: studied in [Berge 1979a, Mentlein 1984, Mentlein 1988, Berge 1979c, Bronfman 1984, Mukherjee 1993, Alexson 1989, Wilcke 1994, Srere 1959, Kurooka 1972, Bonser 1976, Berge 1979d, Berge 1979e, Knauer 1979, Hagen 1980, Knauer 1980, Berge R.K. 1980, Miyazawa 1981, Berge 1981a, Berge 1981b, Berge 1981d, Mentlein 1985, Berge 1985, Berge 1988, Poupon 1999]; studied in [Broustas 1996, Svensson 1995a, Yamada 1994, Broustas 1995, Shin 1994, Skorve 1995, Sanchez 1992, Yamada 1998, Dixon 1990, Svensson 1995b, Garras 1997, Novgorodov 2011]; P80250 [Alexson 1993]; Acot2 (O55171), Acot1 (O88267), Acot7 (Q64559) (Acot2 (O55171): male Sprague-Dawley rats, mitochondrial isozyme; Acot1 (O88267): male Sprague-Dawley rats, cytosolic isozyme; Acot7 (Q64559): male sprague-dawley rats) [Svensson 1998]; Wistar rats [Yamada 1996, Neuman 2002]; Acot7 (Q64559) (Acot7 (Q64559): male sprague-dawley rats) [Engberg 1997]; Acot8 (Q8VHK0) [Ofman 2002]; male Wistar rats [Durgan 2006]; Acot2 (O55171), Acot1 (O88267) [Momose 2011]
Natural substrates and products in Rattus norvegicus: palmitoyl-CoA + H2O -> CoA + palmitate [Berge 1979a, Mentlein 1984, Berge 1979c, Bronfman 1984, Mukherjee 1993, Wilcke 1994, Bonser 1976, Berge 1979d, Berge 1979e, Knauer 1979, Hagen 1980, Berge 1981a, Berge 1981b, Berge 1981d, Svensson 1995a, Yamada 1994, Yamada 1996, Shin 1994, Sanchez 1992, Dixon 1990]; hexadecanoyl-CoA + H2O -> CoA + hexadecanoate (i.e. palmitoyl-CoA) [Broustas 1995, Engberg 1997, Garras 1997]; arachidonoyl-CoA + H2O -> CoA + arachidonate (enzyme is responsible for the mobilization of stored arachidonic acid in cells) [Neuman 2002]; arachidonoyl-CoA + H2O -> CoA + arachidonate (regulation, e.g. in the heart, of the enzyme is performed via beta-adrenergic receptors and their antagonists, e.g. actinomycin D) [Neuman 2002]; 4,8-dimethylnonanoyl-CoA + H2O -> CoA + 4,8-dimethylnonanoate (involved in pristanic acid beta-oxidation, scheme of the pathway) [Ofman 2002]; 4,8-dimethylnonanoyl-CoA + H2O -> CoA + 4,8-dimethylnonanoate (hydrolysis allows transport of 4,8-dimethylnonanoate from peroxisomes to mitochondria for full oxidation) [Ofman 2002]
Substrates and products in Rattus norvegicus: acetyl-CoA + H2O -> CoA + acetate [Berge 1979a, Bronfman 1984]; acyl-CoA + H2O -> CoA + a carboxylate (long-chain fatty-acyl-CoA) [Berge 1979a, Mukherjee 1993, Kurooka 1972, Berge 1979d, Berge 1979e, Berge 1988, Poupon 1999]; cholesteryl oleate + H2O -> cholesterol + oleate [Berge 1979a]; dipalmitoylglycero-3-phosphocholine + H2O -> ? [Berge 1979a]; dodecanoyl-CoA + H2O -> CoA + dodecanoate (i.e. lauroyl-CoA) [Berge 1979a, Bronfman 1984, Berge 1979d, Berge 1979e, Berge 1981a, Svensson 1995a, Broustas 1995]; hexadecanoyl-CoA + H2O -> CoA + hexadecanoate (best substrate) [Berge 1979a, Mukherjee 1993, Berge 1979e, Berge 1981a]; hexadecanoyl-CoA + H2O -> CoA + hexadecanoate (i.e. palmitoyl-CoA) [Berge 1979a, Mentlein 1984, Berge 1979c, Bronfman 1984, Mukherjee 1993, Wilcke 1994, Bonser 1976, Berge 1979d, Berge 1979e, Hagen 1980, Berge 1981a, Berge 1981b, Svensson 1995a, Yamada 1994, Yamada 1996, Shin 1994, Sanchez 1992, Dixon 1990]; octadecanoyl-CoA + H2O -> CoA + octadecanoate (i.e. stearoyl-CoA) [Berge 1979a, Mukherjee 1993, Wilcke 1994, Berge 1979d, Berge 1979e, Berge 1981a, Svensson 1995a, Yamada 1994, Yamada 1996, Shin 1994]; oleoyl-CoA + H2O -> CoA + oleate [Berge 1979a, Bronfman 1984, Mukherjee 1993, Bonser 1976, Berge 1979d, Berge 1979e, Berge 1981a, Yamada 1994, Yamada 1996, Shin 1994]; tetradecanoyl-CoA + H2O -> CoA + tetradecanoate (i.e. myristoyl-CoA) [Berge 1979a, Wilcke 1994, Berge 1979d, Berge 1979e, Berge 1981a, Alexson 1993, Poupon 1999, Svensson 1995a, Engberg 1997]; tripalmitoylglycerol + H2O -> ? [Berge 1979a]; 4-nitrophenyl acetate + H2O -> 4-nitrophenol + acetate [Mukherjee 1993]; acyl-CoA + H2O -> CoA + a carboxylate (broad specificity for medium-chain to long-chain acyl-CoA) [Alexson 1989, Broustas 1995]; acyl-CoA + H2O -> CoA + a carboxylate [Wilcke 1994, Alexson 1993, Engberg 1997, Garras 1997]; propionyl-CoA + H2O -> CoA + propionate [Wilcke 1994]; decanoyl-CoA + H2O -> CoA + decanoate [Berge 1979d, Poupon 1999, Svensson 1995a, Engberg 1997]; acyl-CoA + H2O => CoA + a carboxylate (long-chain fatty-acyl-CoA) [Knauer 1979]; hexadecanoyl-CoA + H2O => CoA + hexadecanoate (i.e. palmitoyl-CoA) [Knauer 1979]; hexadecanoyl-CoA + H2O i.e. palmitoyl-CoA; products: CoA + hexadecanoate [Berge 1981d]; palmitoyl-CoA + H2O -> CoA + palmitate [Berge 1981d]; 2-nitrophenyl acetate + H2O -> 2-nitrophenol + acetate (synthetic substrate) [Alexson 1993]; octadecanoyl-CoA + H2O -> CoA + octadecanoate [Poupon 1999, Engberg 1997]
Substrates and products in Rattus norvegicus: arachidonoyl-CoA + H2O -> CoA + arachidonate [Svensson 1995a, Shin 1994, Neuman 2002]; octanoyl-CoA + H2O -> CoA + octanoate [Svensson 1995a, Engberg 1997]; acetoacetyl-CoA + H2O -> CoA + acetoacetate (8% activity compared to palmitoyl-CoA) [Broustas 1995]; acetyl-CoA + H2O -> CoA + acetate (no activity) [Broustas 1995]; acyl-CoA + H2O -> CoA + a carboxylate (saturated and unsaturated acyl-CoA) [Broustas 1995]; acyl-CoA + H2O -> CoA + a carboxylate (specific for acyl-CoA, S-palmitoyl-glutathione and S-palmitoyl-cysteine are no substrates) [Broustas 1995]; arachidonoyl-CoA + H2O -> CoA + arachidonate (i.e. all-cis-5,8,11,14-eicosatetranoate) [Broustas 1995]; dodecanoyl-CoA + H2O -> CoA + dodecanoate (best substrate) [Broustas 1995]; no activity with malonyl-CoA, ligneceroyl-CoA, and nervonoyl-CoA [Broustas 1995]; n-butyryl-CoA + H2O -> CoA + n-butanoate (no activity) [Broustas 1995]; tetradecanoyl-CoA + H2O -> CoA + tetradecanoate [Broustas 1995]; docosahexaenoyl-CoA + H2O -> CoA + docosahexaenoate [Shin 1994]; eicosapentaenoyl-CoA + H2O -> CoA + eicosapentaenoate [Shin 1994]; gamma-linolenoyl-CoA + H2O -> CoA + gamma-linolenoate [Shin 1994]; linolenoyl-CoA + H2O -> CoA + linolenoate [Shin 1994]; linoleoyl-CoA + H2O -> CoA + linoleate [Shin 1994]; dodecanoyl-CoA + H2O -> CoA + dodecanoate [Engberg 1997]; tetradecanoyl-CoA + H2O -> CoA + tetradecanoate (best substrate) [Engberg 1997]; acyl-CoA + H2O -> CoA + a carboxylate (specific for very-long acyl-CoA) [Neuman 2002]; acyl-CoA + H2O -> CoA + a carboxylate (long-chain to very-long-chain acyl-CoA) [Svensson 1995b]; tetradecylthioacetyl-CoA + H2O -> CoA + tetradecylthioacetate (best substrate) [Garras 1997]; tetradecylthiopropionyl-CoA + H2O -> CoA + tetradecylthiopropionate [Garras 1997]; 4,8-dimethylnonanoyl-CoA + H2O -> CoA + 4,8-dimethylnonanoate [Ofman 2002]; palmitoyl-CoA + H2O -> palmitate + CoA [Novgorodov 2011]
Metals and ions in Rattus norvegicus: K+ [Berge 1979a]; Mg2+ (stimulates the mitochondrial enzyme by 0.5mM) [Berge 1979a]
Activators (+) in Rattus norvegicus: 3-hydroxybutyrate (stimulates the mitochondrial-matrix enzyme activity) [Berge 1979a]; ADP (stimulates the microsomal activity) [Berge 1979a]; ATP (stimulates the microsomal activity) [Berge 1979a]; citrate [Berge 1979a]; cyanide [Berge 1979a]; cysteine [Berge 1979a]; dithiothreitol (stimulation of the microsomal enzyme) [Berge 1979a]; EDTA (stimulates the activity of the mitochondrial enzyme above 2 mM) [Berge 1979a]; FAD (stimulates the activity of the mitochondrial-matrix enzyme up to 0.4 mM) [Berge 1979a]; FMN (stimulates the microsomal activity) [Berge 1979a]; fumarate (stimulates the microsomal activity) [Berge 1979a]; malate (stimulates the mitochondrial-matrix enzyme activity) [Berge 1979a]; NAD+ (stimulates the microsomal activity) [Berge 1979a]; nicotinic acid (stimulates the microsomal activity) [Berge 1979a]; riboflavin [Berge 1979a]; succinate (stimulates the mitochondrial-matrix enzyme activity) [Berge 1979a]; dithiothreitol [Berge 1979c, Berge 1979e]; L-carnitine (activates at low concentrations) [Berge 1979c]; lysophosphatidylcholine [Mukherjee 1993]; lysophosphatidylethanolamine [Mukherjee 1993]; phosphatidylcholine [Mukherjee 1993]; phosphatidylethanolamine [Mukherjee 1993]; cold acclimation induces enzyme activity [Alexson 1989]; di(2-ethylhexyl)phthalate (induces the mitochondrial enzyme by 10fold) [Wilcke 1994]; Triton X-100 (prevents inhibition together with serum albumin) [Berge 1979d]; Triton X-100 [Berge 1979e, Berge 1981b]; Acetylsalicylic acid [Miyazawa 1981]; di(2-ethylhexyl)phthalate [Miyazawa 1981, Svensson 1998, Yamada 1994, Yamada 1998, Engberg 1997]; ethyl p-chlorophenoxyisobutyrate [Miyazawa 1981]; bovine serum albumin [Berge 1981a]; bovine serum albumin (a small amount activates the hydrolase) [Berge 1981b, Broustas 1995]; Lipids (activate) [Berge 1981b]; Triton X-35 [Berge 1981b]; Triton X-405 [Berge 1981b]; Clofibrate 2-3fold enhancement of activity [Berge 1981d]; Phenobarbital 2-3fold enhancement of activity [Berge 1981d]; tiadenol produces a 7-9fold increase of the total activity [Berge 1981d]; Clofibrate [Berge 1985]; niadenate [Berge 1985]; nicotinic acid [Berge 1985]; tiadenol [Berge 1985]; fish oil (partially hydrogenated, hydrolase activity reaches maximum after administration of the dietary oil for 6.5 days) [Berge 1988]; isopropyl thiogalactoside [Broustas 1996]; Triton X-100 (0.005% slightly stimulates the activity) [Svensson 1995a]; di(2-ethylhexyl)phthalate strong induction in liver, moderately in kidney [Svensson 1998]
Activators (+) in Rattus norvegicus: di(2-ethylhexyl)phthalate induction in liver, slightly in kidney [Svensson 1998]; 3-thiadicarboxylic acid [Skorve 1995]; tetradecylthioacetic acid [Skorve 1995]; Clofibrate (stimulates) [Engberg 1997, Svensson 1995b]; isoproterenol (stimulates enzyme expression, can be blocked by specific beta-adrenoreceptor antagonists, e.g. actinomycin D) [Neuman 2002]; Clofibrate (hypolipidemic drug) [Svensson 1995b]; di(2-ethylhexyl)phthalate (stimulates) [Svensson 1995b]; di(2-ethylhexyl)phthalate (a plastisizer) [Svensson 1995b]; (tetradecylsulfanyl)acetic acid (stimulates palmitoyl-CoA, tetradecylthioacetyl-CoA and tetradecylthiopropionyl-CoA hydrolase activities in cytosol, mitochondrion and peroxisome, overview) [Garras 1997]; 3-(tetradecylsulfanyl)propanoic acid (stimulates palmitoyl-CoA, tetradecylthioacetyl-CoA and tetradecylthiopropionyl-CoA hydrolase activities in cytosol, mitochondrion and peroxisome, overview) [Garras 1997]; no stimulation by tetradecylthiopropionate [Garras 1997]
Inhibitors (-) in Rattus norvegicus: ADP (inhibits the mitochondrial-matrix enzyme) [Berge 1979a]; ATP (inhibits the mitochondrial-matrix enzyme) [Berge 1979a]; beta-hydroxybutyrate (moderately inhibits the microsomal enzyme activity) [Berge 1979a]; Ca2+ (inhibits the microsomal enzyme) [Berge 1979a]; Co2+ (slightly inhibits the mitochondrial enzyme) [Berge 1979a]; Cu2+ [Berge 1979a]; EDTA (inhibits the activity of the mitochondrial enzyme at concentrations of 0.5 mM) [Berge 1979a]; F- [Berge 1979a]; FAD (slightly inhibits the microsomal enzyme) [Berge 1979a]; FMN (inhibits the mitochondrial-matrix enzyme activity) [Berge 1979a]; fumarate (inhibits the mitochondrial-matrix enzyme activity) [Berge 1979a]; KCl (inhibits the mitochondrial enzyme above 125 mM) [Berge 1979a]; Mg2+ (inhibits the microsomal enzyme, at higher concentrations also the mitochondrial enzyme) [Berge 1979a]; Mn2+ [Berge 1979a, Berge 1979c, Berge 1979d, Yamada 1996]; NAD+ (inhibits the mitochondrial-matrix enzyme) [Berge 1979a]; nicotinic acid (inhibits the mitochondrial-matrix enzyme activity) [Berge 1979a]; NO3- [Berge 1979a]; Pb2+ (slightly inhibits the mitochondrial enzyme) [Berge 1979a]; SO42- [Berge 1979a]; Triton X-100 [Berge 1979a, Miyazawa 1981, Berge 1981b]; Zn2+ [Berge 1979a]; bis-(4-nitrophenyl) phosphate [Mentlein 1988, Mentlein 1985]; D-carnitine (inhibits at concentrations over 6 mM) [Berge 1979c]; L-carnitine (inhibits at concentrations over 6 mM) [Berge 1979c]; cardiolipin [Mukherjee 1993]; lysophosphatidic acid [Mukherjee 1993]; NADH (no inhibition) [Alexson 1989]; albumin [Wilcke 1994]; bovine serum albumin [Bonser 1976, Knauer 1980, Miyazawa 1981, Broustas 1996]; Ca2+ [Bonser 1976, Mentlein 1985, Yamada 1996]; Mg2+ [Bonser 1976, Knauer 1979, Mentlein 1985, Yamada 1996]; sodium deoxycholate [Berge 1979d]; acetyl-CoA [Berge 1979e]; KCl [Berge 1979e]; Mg2+ (0.5 mM gives 40% inhibition) [Berge 1979e]; Mn2+ (0.2 mM gives 60% inhibition) [Berge 1979e]; N-ethylmaleimide (0.001 mM gives 50% inhibition) [Berge 1979e]; NaCl [Berge 1979e]; p-hydroxymercuribenzoate (0.005 mM gives 50% inhibition) [Berge 1979e]; 5,5'-dithiobis(2-nitrobenzoate) [Knauer 1979, Berge R.K. 1980]; Hg2+ [Knauer 1979]; p-hydroxymercuribenzoate [Knauer 1979, Berge R.K. 1980, Broustas 1996, Broustas 1995]; ethanol [Hagen 1980]; 2,4-dinitrofluorobenzene [Berge R.K. 1980]; N-ethylmaleimide [Berge R.K. 1980]; bovine serum albumin (a high amount inhibits the hydrolase) [Berge 1981b, Broustas 1995]; KCl (inhibits at high concentrations) [Berge 1981b]
Inhibitors (-) in Rattus norvegicus: NaCl (inhibits at high concentrations) [Berge 1981b]; Triton X-35 [Berge 1981b]; Triton X-405 [Berge 1981b]; HPO42- [Mentlein 1985]; diethyldicarbonate [Broustas 1996]; p-chloromercuribenzoic acid [Svensson 1995a, Yamada 1994, Yamada 1996]; Triton X-100 (0.05-.0025% inhibits the activity) [Svensson 1995a]; ATP (inhibits ACH1 but not ACH2) [Yamada 1994]; bezafibrate [Yamada 1994, Sanchez 1992]; Ca2+ (inhibits ACH1, but ACH 2 just at higher concentrations) [Yamada 1994]; Clofibrate [Yamada 1994, Sanchez 1992]; Mg2+ (inhibits ACH1, but ACH2 just at higher concentrations) [Yamada 1994]; Mn2+ (inhibits ACH1, but ACH2 just at higher concentrations) [Yamada 1994]; 1-acyl-sn-glycerol-3-phosphocholine (competitive inhibition at low concentration of palmitoyl-CoA) [Broustas 1995]; Ca2+ (50% inhibition at 1.6 mM) [Broustas 1995]; diethyldicarbonate (inactivation) [Broustas 1995]; L-palmitoyl carnitine (competitive to acyl-CoA) [Broustas 1995]; lysophosphatidylcholine [Broustas 1995]; lysophosphatidylinositol [Broustas 1995]; methyl methanethiosulfonate (slight inhibition) [Broustas 1995]; Mg2+ (50% inhibition at 1.6 mM) [Broustas 1995]; no inhibition by NEM, iodoacetamide, L-carnitine [Broustas 1995]; octylglucoside (50% inhibition at 0.3%) [Broustas 1995]; PMSF (no inhibition) [Broustas 1995]; SDS (50% inhibition at 0.035%) [Broustas 1995]; sodium deoxycholate (50% inhibition at 0.04%) [Broustas 1995]; Triton X-100 (50% inhibition at 0.01%) [Broustas 1995]; gemfibrozil [Sanchez 1992]; 2,4-dichlorophenoxyacetate (reduced activity in microsomes and mitochondria) [Dixon 1990]; 4-Pentenoate (reduced activity in microsomes) [Dixon 1990]; Acetyl salicylate (reduced activity in microsomes) [Dixon 1990]; Clofibrate (reduced activity of the mitochondrial enzyme) [Dixon 1990]; Ibuprofen (reduced activity in microsomes and mitochondria) [Dixon 1990]; Valproate (reduced activity in microsomes and mitochondria) [Dixon 1990]; 2,2'-(decane-1,10-diyldisulfanediyl)diacetic acid (palmitoyl-CoA hydrolase activity, L-fraction and peroxisomes, especially of 3-thia fatty acids treated rats) [Garras 1997]; 4-chloromercuribenzoate (inhibitor of acyl-CoA thioesterase 2) [Novgorodov 2011]; nordihydroguaiaretic acid (inhibitor of acyl-CoA thioesterase 2) [Novgorodov 2011]
Ki in Rattus norvegicus: 0.001 mM for N-ethylmaleimide [Berge 1979e]
KM in Rattus norvegicus: 0.017 mM for hexadecanoyl-CoA [Berge 1979a, Mukherjee 1993]; 0.047 mM for hexadecanoyl-CoA (for the microsomal enzyme) [Berge 1979a]; 0.015 mM for hexadecanoyl-CoA [Berge 1979c]; 0.00013-0.006 mM for fatty-acyl-CoA thioester [Kurooka 1972, Berge 1981a]; 0.0014 mM for oleoyl-CoA [Bonser 1976]; 0.0014 mM for hexadecanoyl-CoA [Bonser 1976]; 0.0008 mM for hexadecanoyl-CoA [Berge 1979d]; 0.0001 mM for hexadecanoyl-CoA [Berge 1979e]; 0.008 mM for hexadecanoyl-CoA [Berge 1981a]; 0.045 mM for hexadecanoyl-CoA (the induced E. coli enzyme) [Broustas 1996]; 0.06 mM for hexadecanoyl-CoA (brain ACT) [Broustas 1996]; 0.0038 mM for dodecanoyl-CoA (pH 7.5, 37°C) [Broustas 1995]; 0.0046 mM for Arachidonoyl-CoA (pH 7.5, 37°C) [Broustas 1995]; 0.0058 mM for hexadecanoyl-CoA (pH 7.5, 37°C) [Broustas 1995]; 0.0057 mM for hexadecanoyl-CoA [Yamada 1996]; 0.01 mM for hexadecanoyl-CoA (recombinant enzyme) [Engberg 1997]
Specific activity in Rattus norvegicus: 0.063 µmol/min/mg [Berge 1979a]; 3.1 µmol/min/mg [Mukherjee 1993]; 66.7 µmol/min/mg [Mukherjee 1993]; 0.003-0.009 µmol/min/mg (partially purified enzyme, medium- and long chain fatty acid hydrolase activity) [Alexson 1989]; 0.26 µmol/min/mg [Kurooka 1972]; 1.15 µmol/min/mg [Berge 1979e]; 0.205 µmol/min/mg [Hagen 1980, Berge 1981b]; 1.695 µmol/min/mg [Knauer 1980]; 0.247 µmol/min/mg [Berge R.K. 1980]; 247 µmol/min/mg [Miyazawa 1981]; 1695 µmol/min/mg [Berge 1981a]; 3.5 µmol/min/mg (purified enzyme) [Alexson 1993]; 1478 µmol/min/mg (purified enzyme, substrate palmitoyl-CoA) [Broustas 1995]; 70-100 µmol/min/mg [Shin 1994]; 40 µmol/min/mg [Sanchez 1992]; 0.5 µmol/min/mg (recombinant enzyme in CHO cells, substrate palmitoyl-CoA) [Engberg 1997]; 250 µmol/min/mg [Engberg 1997]; activities in different subcellular fractions with different substrates after induction with 3-thia fatty acids, overview [Garras 1997]; 0.039 µmol/min/mg (post-nuclear fraction, substrate tetradecylthiopropionyl-CoA) [Garras 1997]; 0.044 µmol/min/mg (post-nuclear fraction, substrate palmitoyl-CoA) [Garras 1997]; 0.057 µmol/min/mg (post-nuclear fraction, substrate tetradecylthioacetyl-CoA) [Garras 1997]
Expression in Rattus norvegicus: down-regulated (after differentation of preadipocytes) [Momose 2011]; up-regulated (very low in preadipocyte, after differentiation 18-fold increase, further enhanced by treatment with lipids or troglitazone) [Momose 2011]
Localisation in Rattus norvegicus: microsome [Berge 1979a, Mentlein 1984, Berge 1979c, Mukherjee 1993, Wilcke 1994, Kurooka 1972, Berge 1979e, Hagen 1980, Knauer 1980, Berge R.K. 1980, Berge 1981b, Berge 1981d, Mentlein 1985, Berge 1988, Alexson 1993, Shin 1994, Sanchez 1992, Dixon 1990, Engberg 1997, Garras 1997]; mitochondrion [Berge 1979a, Mentlein 1988, Berge 1979c, Bronfman 1984, Wilcke 1994, Kurooka 1972, Bonser 1976, Berge 1979d, Knauer 1979, Miyazawa 1981, Berge 1981a, Berge 1981d, Mentlein 1985, Berge 1985, Berge 1988, Poupon 1999, Svensson 1995a, Svensson 1998, Sanchez 1992, Dixon 1990, Svensson 1995b, Garras 1997, Momose 2011, Novgorodov 2011]; peroxisome [Bronfman 1984, Wilcke 1994, Miyazawa 1981, Berge 1981b, Berge 1981d, Berge 1985, Berge 1988, Svensson 1995a, Yamada 1994, Skorve 1995, Yamada 1998, Garras 1997, Ofman 2002]; cytosol [Alexson 1989, Wilcke 1994, Kurooka 1972, Berge 1981d, Mentlein 1985, Poupon 1999, Broustas 1996, Svensson 1995a, Svensson 1998, Yamada 1994, Broustas 1995, Yamada 1996, Sanchez 1992, Yamada 1998, Engberg 1997, Svensson 1995b, Garras 1997, Momose 2011]; mitochondrion (matrix) [Alexson 1989]; endoplasmic reticulum [Berge 1981d, Berge 1985, Poupon 1999]; cytosol isozyme CTE I [Svensson 1998]; mitochondrion isozyme MTE I [Svensson 1998]; peroxisome isozyme PTE I [Svensson 1998]; lysosome [Garras 1997]; substrate specificities in different subcellular fractions [Garras 1997]
Source tissue in Rattus norvegicus: liver [Berge 1979a, Mentlein 1984, Mentlein 1988, Berge 1979c, Bronfman 1984, Mukherjee 1993, Wilcke 1994, Srere 1959, Kurooka 1972, Berge 1979d, Berge 1979e, Hagen 1980, Berge R.K. 1980, Miyazawa 1981, Berge 1981a, Berge 1981b, Berge 1981d, Mentlein 1985, Berge 1985, Berge 1988, Alexson 1993, Poupon 1999, Broustas 1996, Svensson 1995a, Svensson 1998]; liver [Yamada 1994, Shin 1994, Skorve 1995, Yamada 1998, Engberg 1997, Svensson 1995b, Ofman 2002, Novgorodov 2011]; brown adipose tissue [Alexson 1989, Broustas 1996, Momose 2011]; brain [Srere 1959, Kurooka 1972, Knauer 1979, Poupon 1999, Broustas 1996, Yamada 1994, Broustas 1995, Yamada 1996, Sanchez 1992]; kidney [Srere 1959, Kurooka 1972, Svensson 1998, Yamada 1994]; erythrocyte [Kurooka 1972]; heart [Kurooka 1972, Broustas 1996, Svensson 1998, Yamada 1994, Neuman 2002]; spleen [Kurooka 1972, Poupon 1999]; testis [Kurooka 1972, Poupon 1999, Broustas 1996, Yamada 1994]; cerebral cortex [Bonser 1976, Yamada 1996]; submandibular gland [Knauer 1980, Shin 1994]; cerebellum [Yamada 1996]; corpus striatum [Yamada 1996]; hippocampus [Yamada 1996]; medulla oblongata [Yamada 1996]; neuron [Yamada 1996]; olfactory bulb [Yamada 1996]; pons [Yamada 1996]; spinal cord [Yamada 1996]; liver (of rats treated with 3-thia fatty acids, i.e. tetradecylthioacetic acid and 3-dithiacarboxylic acid) [Garras 1997]; cardiac myocyte (WY-14643 causes a significant induction of cte1 in isolated adult rat cardiomyocytes) [Durgan 2006]; myocardium (WY-14643 dramatically induces myocardial cte1 expression) [Durgan 2006]
Subunits in Rattus norvegicus: x * 56000, SDS-PAGE [Mukherjee 1993]; monomer (1 * 40000, SDS-PAGE) [Wilcke 1994]; x * 35000, SDS-PAGE [Berge 1979e, Ofman 2002]; tetramer (4 * 41000, SDS-PAGE) [Miyazawa 1981]; monomer (1 * 59000, SDS-PAGE) [Alexson 1993]; trimer [Alexson 1993]; trimer (3 * 59000, SDS-PAGE under nonreducing conditions) [Alexson 1993]; x * 40000, SDS-PAGE [Broustas 1996, Engberg 1997]; x * 40900, SDS-PAGE [Broustas 1996, Broustas 1995]; x * 45000, SDS-PAGE [Svensson 1998]; x * 46000, SDS-PAGE [Svensson 1998]; dimer (2 * 37000, gel filtration of ACH1) [Yamada 1994]; tetramer (4 * 40900, SDS-PAGE) [Broustas 1995]; trimer (3 * 36000, SDs-PAGE) [Yamada 1996]
Molecular weight in Rattus norvegicus: 56000 Da (x * 56000, SDS-PAGE) [Mukherjee 1993]; 64000 Da (gel filtration) [Mukherjee 1993]; 100000 Da (gel filtration) [Alexson 1989, Kurooka 1972]; 100000 Da (below) [Alexson 1989]; 40000 Da (1 * 40000, SDS-PAGE) [Wilcke 1994]; 50000 Da (sucrose density gradient centrifugation) [Kurooka 1972]; 19000 Da (gel filtration) [Berge 1979d]; 35000 Da (x * 35000, SDS-PAGE) [Berge 1979e, Ofman 2002]; 70000 Da (gel filtration) [Knauer 1979]; 130000 Da (gel filtration, glycerol is included in the eluting buffer) [Knauer 1979, Knauer 1980]; 45000 Da (sucrose density gradient centrifugation) [Knauer 1980]; 19000 Da [Berge R.K. 1980, Berge 1981a]; 59000 Da (sedimentation coefficient) [Berge R.K. 1980]; 41000 Da (4 * 41000, SDS-PAGE) [Miyazawa 1981]; 150000 Da (gel filtration) [Miyazawa 1981]; 60000 Da (gel electrophoresis) [Mentlein 1985]; 59000 Da (gel filtration) [Alexson 1993]; 59000 Da (3 * 59000, SDS-PAGE under nonreducing conditions) [Alexson 1993]; 40000 Da (x * 40000, SDS-PAGE) [Broustas 1996, Engberg 1997]; 40900 Da (x * 40900, SDS-PAGE) [Broustas 1996, Broustas 1995]; 40000 Da (gel filtration) [Svensson 1995a]; 45000 [Svensson 1998]; 45000 x * 45000, SDS-PAGE [Svensson 1998]; 46000 x * 46000, SDS-PAGE [Svensson 1998]; 49710 polypeptide from translation of MET-I cDNA [Svensson 1998]; 37000 Da (2 * 37000, gel filtration of ACH1) [Yamada 1994]; 43000 Da (gel filtration, ACH2) [Yamada 1994]; 73000 Da (gel filtration, ACH1) [Yamada 1994]; 148000 Da (gel filtration) [Yamada 1994, Broustas 1995]; 40900 Da (4 * 40900, SDS-PAGE) [Broustas 1995]; 36000 Da (3 * 36000, SDs-PAGE) [Yamada 1996]; 104000 Da (gel filtration) [Yamada 1996]; 35000-50000 Da (different long-chain to very-long-chain acyl-CoA thioesterases from mitochondrial and cytosolic fractions, gel filtration) [Svensson 1995b]
pH optimum in Rattus norvegicus: 7-8.2 [Berge 1979a]; 8 [Berge 1979c, Miyazawa 1981, Poupon 1999]; 7.4 (assay at) [Alexson 1989]; 8-8.5 [Kurooka 1972, Bonser 1976, Berge 1979d]; 6.9 [Berge 1979e]; 7.5-8 [Berge 1979e, Berge 1981a]; 7.8-8.2 [Berge 1979e]; 7.5 [Knauer 1979]; 7.4 [Knauer 1980]; 8-9 [Svensson 1995a]; 7.4 (ACH1 and ACH2) [Yamada 1994]; 7.5 (assay at) [Broustas 1995]; 7.1-8.3 [Yamada 1996]; 7.8 (assay at) [Ofman 2002]
pH range in Rattus norvegicus: 6-10 [Mentlein 1984]; 7.5-9 [Kurooka 1972]; 7.8-8.2 [Berge 1979e]
Temperature optimum in Rattus norvegicus: 50 °C [Berge 1979a]; 37 °C [Kurooka 1972]; 30 °C (CHA1 and ACH2) [Yamada 1994]; 37 °C (assay at) [Broustas 1995, Ofman 2002]; 30 °C [Yamada 1996]
pI in Rattus norvegicus: 6.1 [Alexson 1993]
Thermal stability in Rattus norvegicus: 35 °C (stable) [Berge 1979a]; 45 °C (microsomal enzyme: stable, mitochondrial enzyme: unstable) [Berge 1979a]; 60 °C (unstable) [Knauer 1980]
Stability in Rattus norvegicus: thawing and freezing inactivates [Berge 1979a]; bovine serum albumin stabilizes [Berge 1979d, Sanchez 1992]; glycerol and palmitoyl-CoA stabilize [Berge 1979d, Knauer 1980, Berge 1981a]; serum albumin stabilizes [Knauer 1980]; 30% ethylene glycol, 50% loss of activity after 5 days [Broustas 1995]; purified enzyme needs 30% v/v ethylene glycol for stabilization [Broustas 1995]; 20% ethylene glycol or 0.001mM ammonium sulfate overcomes cold lability [Yamada 1996]
Storage in Rattus norvegicus: -70°C in the presence of 20% glycerol over 1 month [Mukherjee 1993, Broustas 1996, Broustas 1995]; -20°C over 1 month [Kurooka 1972, Berge 1979d, Berge 1979e, Berge 1981a]; -80°C for several months without notable loss of activity [Berge 1979e]; -50°C over 2 months [Knauer 1979]; 0°C, unstable [Knauer 1979]; -70°C, partially purified enzyme, at least 1 month without loss of activity [Broustas 1995]; -70°C, pure enzyme, 0.1 M potassium phosphate, pH 7.5, 30% v/v ethylene glycol, loss of 50% activity within 5 days [Broustas 1995]; stable at 25°C over 24 h [Yamada 1996]
Cloning in Rattus norvegicus: expression in Escherichia coli [Broustas 1996, Yamada 1998]; DNA and amino acid sequence determination and analysis, expression in CHO cells [Svensson 1998]; expression of cDNA in chinese hamster ovary cells [Svensson 1998, Engberg 1997]; DNA sequence determination and analysis, subcloning in Escherichia coli, and expression in CHO cells [Engberg 1997]; DNA sequence determination and analysis, expression in Escherichia coli fused to maltose-binding protein [Ofman 2002]
Purification in Rattus norvegicus: partial [Alexson 1989, Wilcke 1994]; 260fold [Wilcke 1994]; 40-60fold [Kurooka 1972]; 52.6fold [Berge 1979d]; 1640fold [Miyazawa 1981]; 706fold [Berge 1981a]; 85fold [Alexson 1993]; to near homogeneity [Alexson 1993]; 30fold, ACH2 and 170fold, ACH1 [Yamada 1994]; 3500fold to homogeneity from brain cytosol [Broustas 1995]; 680fold [Yamada 1996]; native enzyme from liver [Engberg 1997]; partial purification of the 4,8-dimethylnonanoyl-CoA hydrolysing enzyme from liver peroxisomes [Ofman 2002]

References:
[Berge 1979a] Berge, R.K.; Dossland, B. Differences between microsomal and mitochondrial-matrix palmitoyl-coenzyme A hydrolase, and palmitoyl-L-carnitine hydrolase from rat liver (1979), Biochem. J., 181, 119-125.
[Mentlein 1984] Mentlein, R.; Suttorp, M.; Heymann, E. Specificity of purified monoacylglycerol lipase, palmitoyl-CoA hydrolase, palmitoyl-carnitine hydrolase, and nonspecific carboxylesterase from rat liver microsomes (1984), Arch. Biochem. Biophys., 228, 230-246.
[Mentlein 1988] Mentlein, R.; Rix-Matzen, H.; Heymann, E. Subcellular localization of non-specific carboxylesterases, acylcarnitine hydrolase, monoacylglycerol lipase and palmitoyl-CoA hydrolase in rat liver (1988), Biochim. Biophys. Acta, 964, 319-328.
[Berge 1979c] Berge, R.K.; Farstad, M. Dual localization of long-chain acyl-CoA hydrolase in rat liver: one in the microsomes and one in the mitochondrial matrix (1979), Eur. J. Biochem., 95, 89-97.
[Bronfman 1984] Bronfman, M.; Leighton, F. Carnitine acyltransferase and acyl-coenzyme A hydrolase activities in human liver. Quantitative analysis of their subcellular localization (1984), Biochem. J., 224, 721-730.
[Mukherjee 1993] Mukherjee, J.J.; Jay, F.T.; Choy, P.C. Purification, characterization and modulation of a microsomal carboxylesterase in rat liver for the hydrolysis of acyl-CoA (1993), Biochem. J., 295, 81-86.
[Alexson 1989] Alexson, S.E.H.; Svensson, L.T.; Nedergaard, J. NADH-sensitive propionyl-CoA hydrolase in brown adipose tissue mitochondria of the rat (1989), Biochim. Biophys. Acta, 1005, 13-19.
[Wilcke 1994] Wilcke, M.; Alexson, S.E.H. Characterization of acyl-CoA thioesterase activity in isolated rat liver peroxisomes. Partial purification and characterization of a long-chain acyl-CoA thioesterase (1994), Eur. J. Biochem., 222, 803-811.
[Srere 1959] Srere, P.A.; Seubert, W.; Lynen, F. Palmityl coenzyme A deacylase (1959), Biochim. Biophys. Acta, 33, 313-318.
[Kurooka 1972] Kurooka, S.; Hosoki, K.; Yoshimura, Y. Some properties of long fatty acyl-coenzyme A thioesterase in rat organs (1972), J. Biochem., 71, 625-634.
[Bonser 1976] Bonser, R.W.; Lunt, G.G. The long-chain fatty acyl-coenzyme A hydrolase activity of rat cerebral cortex (1976), Biochem. Soc. Trans., 4, 321-324.
[Berge 1979d] Berge, R.K.; Farstad, M. Purification and characterization of long-chain acyl-CoA hydrolase from rat liver mitochondria (1979), Eur. J. Biochem., 96, 393-401.
[Berge 1979e] Berge, R.K. Purification and characterization of a long-chain acyl-CoA hydrolase from rat liver microsomes (1979), Biochim. Biophys. Acta, 574, 321-333.
[Knauer 1979] Knauer, T.E. Factors affecting the activity and stability of the palmitoyl-coenzyme A hydrolase of rat brain (1979), Biochem. J., 179, 515-523.
[Hagen 1980] Hagen, L.E.; Berge, R.R.; Bakken, A.; Farstad, M. Effects of ethanol and protein dilution on microsomal palmitoyl-CoA hydrolase activity assayed by different methods (1980), FEBS Lett., 110, 205-208.
[Knauer 1980] Knauer, T.E.; Gureck, J.J.; Knauer, G.R. Substrate stabilization of the palmitoyl-coenzyme A hydrolase activity of rat submaxillary gland (1980), Biochem. J., 187, 269-272.
[Berge R.K. 1980] Berge R.K. Physiochemical properties of the long-chain-acyl-CoA hydrolase from rat liver microsomes (1980), Eur. J. Biochem., 111, 67-72.
[Miyazawa 1981] Miyazawa, S.; Furuta, S.; Hashimoto, T. Induction of a novel long-chain acyl-CoA hydrolase in rat liver by administration of peroxisome proliferators (1981), Eur. J. Biochem., 117, 425-430.
[Berge 1981a] Berge, R.K.; Farstad, M. Long-chain fatty acyl-CoA hydrolase from rat liver mitochondria (1981), Methods Enzymol., 71, 234-242.
[Berge 1981b] Berge, R.K.; Slinde, E.; Farstad, M. Variations in the activity of microsomal palmitoyl-CoA hydrolase in mixed micelle solutions of palmitoyl-CoA and non-ionic detergents of the Triton X series (1981), Biochim. Biophys. Acta, 666, 25-35.
[Berge 1981d] Berge, R.K.; Bakke, O.M.; Farstad, M.; Aarsland, A. Subcellular distributions of lipid-metabolizing enzymes in rat liver after treatment with tiadenol, clofibrate and phenobarbital (1981), Biochem. Soc. Trans., 9, 576.
[Mentlein 1985] Mentlein, R.; Berge, R.K.; Heymann, E. Identity of purified monoacylglycerol lipase, palmitoyl-CoA hydrolase and aspirin-metabolizing carboxylesterase from rat liver microsomal fractions. A comparative study with enzymes purified in different laboratories (1985), Biochem. J., 232, 479-483.
[Berge 1985] Berge, R.K.; Aarsland, A. Correlation between the cellular level of long-chain acyl-CoA, peroxisomal beta-oxidation, and palmitoyl-CoA hydrolase activity in rat liver. Are the two enzyme systems regulated by a substrate-induced mechanism? (1985), Biochim. Biophys. Acta, 837, 141-151.
[Berge 1988] Berge, R.K.; Nilsson, A.; Husoy, A.M. Rapid stimulation of liver palmitoyl-CoA synthetase, carnitine palmitoyltransferase and glycerophosphate acyltransferase compared to peroxisomal beta-oxidation and palmitoyl-CoA hydrolase in rats fed high-fat diets (1988), Biochim. Biophys. Acta, 960, 417-426.
[Alexson 1993] Alexson, S.E.H.; Mentlein, R.; Wernstedt, C.; Hellman, U. Isolation and characterization of microsomal acyl-CoA thioesterase. A member of the rat liver microsomal carboxylesterase multi-gene family (1993), Eur. J. Biochem., 214, 719-727.
[Poupon 1999] Poupon, V.; Begue, B.; Gagnon, J.; Dautry-Varsat, A.; Cerf-Bensussan, N.; Benmerah, A. Molecular cloning and characterization of MT-ACT48, a novel mitochondrial acyl-CoA thioesterase (1999), J. Biol. Chem., 274, 19188-19194.
[Broustas 1996] Broustas, C.G.; Larkins, L.K.; Uhler, M.D.; Hajra, A.K. Molecular cloning and expression of cDNA encoding rat brain cytosolic acyl-coenzyme A thioester hydrolase (1996), J. Biol. Chem., 271, 10470-10476.
[Svensson 1995a] Svensson, L.T.; Alexson, S.E.H.; Hiltunen, J.K. Very long chain and long chain acyl-CoA thioesterase in rat liver mitochondria (1995), J. Biol. Chem., 270, 12177-12183.
[Svensson 1998] Svensson, L.T.; Engberg, S.T.; Aoyama, T.; Usuda, N.; Alexson, S.E.H.; Hashimoto, T. Molecular cloning and characterization of mitochondrial peroxisome proliferator-induced acyl-CoA thioesterase from rat liver (1998), Biochem. J., 329, 601-608.
[Yamada 1994] Yamada, J.; Matsumoto, I.; Furihata, T.; Sakuma, M.; Suga, T. Purification and properties of long-chain acyl-CoA hydrolases from the liver cytosol of rats treated with peroxisome proliferator (1994), Arch. Biochem. Biophys., 308, 118-125.
[Broustas 1995] Broustas, C.G.; Hajra, A.K. Purification, properties, and specificity of rat brain cytosolic fatty acyl coenzyme A hydrolase (1995), J. Neurochem., 64, 2345-2353.
[Yamada 1996] Yamada, J.; Furihata, T.; Tamura, H.; Watanabe, T.; Suga, T. Long-chain acyl-CoA hydrolase from rat brain cytosol: purification, characterization, and immunohistochemical localization (1996), Arch. Biochem. Biophys., 326, 106-114.
[Shin 1994] Shin, S.O.; Kameyama, Y.; Yoshida, M.; Takatsu, F.; Shinkai, A.; Inokuchi, H.; Saito, Y.; Yokota, Y. Characterization of microsomal long-chain acyl-CoA hydrolase activity in the rat submandibular gland (1994), Int. J. Biochem., 26, 279-285.
[Skorve 1995] Skorve, J.; Rosendal, J.; Vaagenes, H.; Knudsen, J.; Lillehaug, J.R.; Berge, R.K. Fatty acyl-CoA oxidase activity is induced before long-chain acyl-CoA hydrolase activity and acyl-CoA binding protein in liver of rat treated with peroxisome proliferating 3-thia fatty acids (1995), Xenobiotica, 25, 1181-1194.
[Sanchez 1992] Sanchez, R.M.; Alegret, M.; Adzet, T.; Merlos, M.; Laguna, J.C. Differential inhibition of long chain acyl-CoA hydrolases by hypolipidemic drugs in vitro (1992), Biochem. Pharmacol., 43, 639-644.
[Yamada 1998] Yamada, J.; Suga, K.; Furihata, T.; Kitahara, M.; Watanabe, T.; Hosokawa, M.; Satoh, T.; Suga, T. cDNA cloning and genomic organization of peroxisome proliferator-inducible long-chain acyl-CoA hydrolase from rat liver cytosol (1998), Biochem. Biophys. Res. Commun., 248, 608-612.
[Dixon 1990] Dixon, A.; Osterloh, J.; Becker, C. Inhibition of palmitoyl Co-enzyme A hydrolase in mitochondria and microsomes by pharmaceutical organic anions (1990), J. Pharm. Sci., 79, 103-105.
[Engberg 1997] Engberg, S.T.; Aoyama, T.; Alexson, S.E.H.; Hashimoto, T.; Svensson, L.T. Peroxisome proliferator-induced acyl-CoA thioesterase from rat liver cytosol: molecular cloning and functional expression in chinese hamster ovary cells (1997), Biochem. J., 323, 525-531.
[Neuman 2002] Neuman, I.; Maloberti, P.; Lisdero, C.; Colonna, C.; Peralta, J.; Jose Poderoso, J.; Podesta, E.J. b-Adrenergic stimulation controls the expression of a thioesterase specific for very-long-chain fatty acids in perfused hearts (2002), Biochem. Biophys. Res. Commun., 299, 135-141.
[Svensson 1995b] Svensson, L.T.; Wilcke, M.; Alexson, S.E.E. Peroxisome proliferators differentially regulate long-chain acyl-CoA thioesterases in rat liver (1995), Eur. J. Biochem., 230, 813-820.
[Garras 1997] Garras, A.; Elholm, M.; Sleboda, J.; Froyland, L.; Osmundsen, H.; Berge, R.K. On the effects of thia fatty acid analogs on hydrolases involved in the degradation of metabolizable and non-metabolizable acyl-CoA esters (1997), Xenobiotica, 27, 781-799.
[Ofman 2002] Ofman, R.; el Mrabet, L.; Dacremont, G.; Spijer, D.; Wanders, R.J.A. Demonstration of dimethylnonanoyl-CoA thioesterase activity in rat liver peroxisomes followed by purification and molecular cloning of the thioesterase involved (2002), Biochem. Biophys. Res. Commun., 290, 629-634.
[Durgan 2006] Durgan, D.J.; Smith, J.K.; Hotze, M.A.; Egbejimi, O.; Cuthbert, K.D.; Zaha, V.G.; Dyck, J.R.; Abel, E.D.; Young, M.E. Distinct transcriptional regulation of long-chain acyl-CoA synthetase isoforms and cytosolic thioesterase 1 in the rodent heart by fatty acids and insulin (2006), Am. J. Physiol. Heart Circ. Physiol., 290, H2480-H2497.
[Momose 2011] Momose, A.; Fujita, M.; Ohtomo, T.; Umemoto, N.; Tanonaka, K.; Toyoda, H.; Morikawa, M.; Yamada, J. Regulated expression of acyl-CoA thioesterases in the differentiation of cultured rat brown adipocytes (2011), Biochem. Biophys. Res. Commun., 404, 74-78.
[Novgorodov 2011] Novgorodov, S.A.; Wu, B.X.; Gudz, T.I.; Bielawski, J.; Ovchinnikova, T.V.; Hannun, Y.A.; Obeid, L.M. Novel pathway of ceramide production in mitochondria: thioesterase and neutral ceramidase produce ceramide from sphingosine and acyl-CoA (2011), J. Biol. Chem., 286, 25352-25362.